Ortholog: microRNA 133
KEGG ortholog K16970
Symbol: MIR133

Pathways:
* MicroRNAs in cancer (map05206)

Functional classification:
* KEGG Orthology (KO) > Brite Hierarchies > Protein families: signaling and cellular processes > Exosome
* KEGG Orthology (KO) > Brite Hierarchies > RNA family > Non-coding RNAs
* Exosome > Exosomal RNA > Exosomal RNA of haemopoietic cells
* Exosome > Exosomal RNA > Exosomal RNA of muscle cells
* Exosome > Exosomal RNA > Exosomal RNA of hepatic cancer cells
* Non-coding RNAs > Other eukaryotic RNA > Micro RNA

Genes in model organisms:
* Homo sapiens (human): MIR133A1, MIR133A2, MIR133B
* Mus musculus (house mouse): Mir133c, Mir133a-1, Mir133b, Mir133a-2
* Drosophila melanogaster (fruit fly): mir-133
* Rattus norvegicus (rat): Mir133a1, Mir133b, Mir3582
* Danio rerio (zebrafish): mir133a-2, mir133a-1, mir133b, mir133c

References:
* Nohata N et al. microRNA-1/133a and microRNA-206/133b clusters: dysregulation and functional roles in human cancers. Oncotarget 3:9-21 (2012) doi:10.18632/oncotarget.424
